MNXR105553: Amino Acid-Polyamine-Organocation (APC)

Reaction: L-methionine (MNXM738804) [side 1] + L-tyrosine (MNXM76) [side 2] = L-methionine (MNXM738804) [side 2] + L-tyrosine (MNXM76) [side 1]
Mass and charge balanced. Transport between compartments.
Compounds:
- L-methionine (MNXM738804; chebi:57844), C5H11NO2S, charge 0, SMILES CSCC[C@H]([NH3+])C(=O)[O-]
- L-tyrosine (MNXM76; chebi:58315), C9H11NO3, charge 0, SMILES [NH3+][C@@H](CC1=CC=C(O)C=C1)C(=O)[O-]
EC numbers: 2.A.3.8.1

The same reaction in each source database:
- BiGG r1599 (Amino Acid-Polyamine-Organocation (APC)): L-Methionine [cytosol] + L-Tyrosine [extracellular] = L-Tyrosine [cytosol] + L-Methionine [extracellular]
- VMH r1599: L-tyrosine [cytosol] + L-methionine [extracellular] => L-methionine [cytosol] + L-tyrosine [extracellular]
